Identification and Characterization of the Sulfazecin Monobactam Biosynthetic Gene Cluster
Identification and Characterization of the Sulfazecin Monobactam Biosynthetic Gene Cluster. Rongfeng Li, et al. Cell Chem Biol. 2017 Jan 19;24(1):24-34. PMC5286544, F6

(A) Biosynthesis of L-2,3-diaminopropionic acid (Dap). (B) Structure of nocardicin G, the first β-lactam containing intermediate in the pathway to nocardicin A. (C) Alternative possible biosynthetic routes to sulfazecin.PAPS, 3′-phosphoadenosine-5′-phosphosulfate; SAM, S-adenosyl methionine; TE, thioesterase; α-KG, α-ketoglutaric acid; L-phosphoSer, L-phosphoserine.
